Anteisopentadecanoyllipoteichoic acid (n=24), linked, N-acetyl-D-glucosamine (cpd15771) in ModelSEED biochemistry

formula C309H540N24O255P24, charge -24, mass 9408.0

Formed in:
- 24 UDP-N-acetylglucosamine + Anteisopentadecanoyllipoteichoic acid (n=24), linked, unsubstituted <=> 24 UDP + 24 H+ + Anteisopentadecanoyllipoteichoic acid (n=24), linked, N-acetyl-D-glucosamine (rxn10314, EC 2.7.8.-)
Consumed in:
- 0.004866 Palmitoyllipoteichoic acid (n=24), linked, unsubstituted + 0.001122 Myristoyllipoteichoic acid (n=24), linked, unsubstituted + 0.001761 Stearoyllipoteichoic acid (n=24), linked, unsubstituted + 0.003687 Isoheptadecanoyllipoteichoic acid (n=24), linked, unsubstituted + 0.008667 Anteisoheptadecanoyllipoteichoic acid (n=24), linked, unsubstituted + 0.0005365 Isotetradecanoyllipoteichoic acid (n=24), linked, unsubstituted + 0.009356 Isopentadecanoyllipoteichoic acid (n=24), linked, unsubstituted + 0.01585 Anteisopentadecanoyllipoteichoic acid (n=24), linked, unsubstituted + 0.002264 Isohexadecanoyllipoteichoic acid (n=24), linked, unsubstituted + 0.002269 Palmitoyllipoteichoic acid (n=24), linked, glucose substituted + 0.0005201 Myristoyllipoteichoic acid (n=24), linked, glucose substituted + 0.0008257 Stearoyllipoteichoic acid (n=24), linked, glucose substituted + 0.001724 Isoheptadecanoyllipoteichoic acid (n=24), linked, glucose substituted + 0.004053 Anteisoheptadecanoyllipoteichoic acid (n=24), linked, glucose substituted + 0.0002488 Isotetradecanoyllipoteichoic acid (n=24), linked, glucose substituted + 0.00435 Isopentadecanoyllipoteichoic acid (n=24), linked, glucose substituted + 0.00737 Anteisopentadecanoyllipoteichoic acid (n=24), linked, glucose substituted + 0.001056 Isohexadecanoyllipoteichoic acid (n=24), linked, glucose substituted + 0.002032 Palmitoyllipoteichoic acid (n=24), linked, N-acetyl-D-glucosamine + 0.0004655 Myristoyllipoteichoic acid (n=24), linked, N-acetyl-D-glucosamine + 0.0007401 Stearoyllipoteichoic acid (n=24), linked, N-acetyl-D-glucosamine + 0.001545 Isoheptadecanoyllipoteichoic acid (n=24), linked, N-acetyl-D-glucosamine + 0.003631 Anteisoheptadecanoyllipoteichoic acid (n=24), linked, N-acetyl-D-glucosamine + 0.0002227 Isotetradecanoyllipoteichoic acid (n=24), linked, N-acetyl-D-glucosamine + 0.003895 Isopentadecanoyllipoteichoic acid (n=24), linked, N-acetyl-D-glucosamine + 0.006599 Anteisopentadecanoyllipoteichoic acid (n=24), linked, N-acetyl-D-glucosamine + 0.0009457 Isohexadecanoyllipoteichoic acid (n=24), linked, N-acetyl-D-glucosamine + 0.006441 Palmitoyllipoteichoic acid (n=24), linked, D-alanine substituted + 0.00148 Myristoyllipoteichoic acid (n=24), linked, D-alanine substituted + 0.002339 Stearoyllipoteichoic acid (n=24), linked, D-alanine substituted + 0.004889 Isoheptadecanoyllipoteichoic acid (n=24), linked, D-alanine substituted + 0.01149 Anteisoheptadecanoyllipoteichoic acid (n=24), linked, D-alanine substituted + 0.0007078 Isotetradecanoyllipoteichoic acid (n=24), linked, D-alanine substituted + 0.01236 Isopentadecanoyllipoteichoic acid (n=24), linked, D-alanine substituted + 0.02094 Anteisopentadecanoyllipoteichoic acid (n=24), linked, D-alanine substituted + 0.002997 Isohexadecanoyllipoteichoic acid (n=24), linked, D-alanine substituted <=> Lipoteichoic acid content (rxn10200)
- 5.28e-05 Anteisoheptadecanoyllipoteichoic acid (n=24), linked, N-acetyl-D-glucosamine + 5.31e-05 Anteisopentadecanoyllipoteichoic acid (n=24), linked, N-acetyl-D-glucosamine <=> Anteisobranched, N-acetyl-D-glucosamine lipoteichoic acid (rxn12479)